alpha-chaconine
Homo sapiens, Comparative Toxicogenomics Database, MeSH C011860

Effects on cell and tissue processes:
- alpha-chaconine results in increased cell death, in MCF-7 Cells (PMID 22560901)
- alpha-chaconine results in decreased cell population proliferation, in MCF-7 Cells (PMID 22560901)
